Automatic matches of the figure's words to Homo sapiens gene names (unchecked): SMO, SUFU, SHH, DHH, IHH, PTCH1, GLI1, GLI2, GLI3
Automatic matches of the figure's words to Mus musculus gene names (unchecked): Smo, Sufu, Shh, Dhh, Ihh, Ptch1, Gli1, Gli2, Gli3

Caption: The hedgehog (hh) signaling pathway showing hh ligands (Shh, Dhh, Ihh) and their receptor Ptch 1. Upon binding with Ptch1, the pathway causes internalization, and Smo inhibition is released. After this, Smo is phosphorylated causing a cascade activation through downstream regulation, and Gli1/2 is processed into the activator forms GliA and GliB. After translocation of GliA into the nucleus, it stimulates target gene expression. The transcriptional repressor precursor Gli3 remains inactive.
Paper: Dysregulation of Multiple Signaling Neurodevelopmental Pathways during Embryogenesis: A Possible Cause of Autism Spectrum Disorder. Jyoti Upadhyay, et al. Cells. 2021 Apr;10(4):958. PMC8074600, F2
Pathway figure: Dysregulation of Multiple Signaling Neurodevelopmental Pathways during Embryogenesis: A Possible Cause of Autism Spectrum Disorder
